# DPY30 (dpy-30 histone methyltransferase complex regulatory subunit)

Organism: Homo sapiens
Source: CollecTRI2
Regulator class: candidate transcription cofactor
Content: signed links from curated resources and from text mining of abstracts (ExTRI2); counts in brackets are statements of an increase or a decrease

Activated targets (9):
- AKT1 (AKT serine/threonine kinase 1): ExTRI2 (2 up, 0 down); PMID 36030680
- CCNA2 (cyclin A2): ExTRI2 (2 up, 0 down); PMID 37324189
- CCND1 (cyclin D1): ExTRI2; PMID 35563756
- CD274 (CD274 molecule): ExTRI2 (3 up, 0 down); PMID 36185638
- MET (MET proto-oncogene, receptor tyrosine kinase): ExTRI2; PMID 34795238
- MYC (MYC proto-oncogene, bHLH transcription factor): ExTRI2; PMID 29870403
- PCNA (proliferating cell nuclear antigen): ExTRI2 (2 up, 0 down); PMID 37324189
- SPAST (spastin): ExTRI2; PMID 24690193
- ZEB1 (zinc finger E-box binding homeobox 1): ExTRI2 (2 up, 0 down); PMID 38115111

Repressed targets (2):
- CDKN1A (cyclin dependent kinase inhibitor 1A): ExTRI2 (1 up, 1 down); PMID 31231026, 36030680
- CDKN2A (cyclin dependent kinase inhibitor 2A): ExTRI2; PMID 23872946

Targets with no sign in the literature, given a positive sign by the database's default rules (4):
- NFATC1 (nuclear factor of activated T cells 1): ExTRI2; PMID 35307321
- PRDM9 (PR/SET domain 9): ExTRI2; PMID 30270175
- HIF1A (hypoxia inducible factor 1 subunit alpha): ExTRI2; PMID 30448059
- PDE4B (phosphodiesterase 4B): ExTRI2; PMID 34985972
